Drug: Copper undecylenate (USAN)
KEGG drug D08894

## Properties
Formula: (C11H19O2)2. Cu
Exact mass: 429.2066
Mol weight: 430.08

## Efficacy
Antifungal

## Classification
Anatomical Therapeutic Chemical (ATC) classification > D DERMATOLOGICALS > D01 ANTIFUNGALS FOR DERMATOLOGICAL USE > D01A ANTIFUNGALS FOR TOPICAL USE > D01AE Other antifungals for topical use > D01AE04 Undecylenic acid

## Comment
ATC code: D01AE04
Chemical structure group: DG00373

## Cross-references
CAS: 35322-29-3
PubChem: 96025577
LigandBox: D08894
J-GLOBAL: J260.585F
